Prkacb (MGI:MGI:97594)
Organism: Mus musculus
Type: Gene Ontology causal activity model

Annotated activities:
- Prkacb acts causally upstream of or within regulation of protein processing (input Gli3) [genetic interaction: PMID 22007132]
- Prkacb acts causally upstream of or within negative regulation of smoothened signaling pathway (part of dorsal/ventral neural tube patterning; occurs in neural tube floor plate) [genetic interaction: PMID 22007132]
- Prkacb acts causally upstream of or within neural tube closure (occurs in neural tube) [genetic interaction: PMID 22007132]
Other statements:
- Prkacb (located in ciliary base (part of fibroblast)) [direct assay: PMID 22007132]
- Prkacb (located in ciliary base (part of mesenchymal stem cell; part of neural tube)) [direct assay: PMID 22007132]